A KEGG ortholog group

## Pathways
  Neuroactive ligand signaling (map04082)
  Synaptic vesicle cycle (map04721)

## Diseases
  Orthostatic intolerance (H01031)

## Functional classification
  KEGG Orthology (KO) > Brite Hierarchies > Protein families: signaling and cellular processes > Transporters
  Transporters > Solute carrier family (SLC) > SLC6: Sodium- and chloride-dependent neurotransmitter transporter

This ortholog is solute carrier family 6 (neurotransmitter transporter, noradrenalin) member 2.
KEGG ortholog K05035
Symbol: SLC6A2, NET

## Genes in model organisms
  Homo sapiens (human): SLC6A2
  Mus musculus (house mouse): Slc6a2
  Rattus norvegicus (rat): Slc6a2
  Danio rerio (zebrafish): slc6a2

## Cross-references
  GO: 0005334
  TC: 2.A.22.1.2

## References
  Hahn MK and Blakely RD. The functional impact of SLC6 transporter genetic variation. Annu Rev Pharmacol Toxicol 47:401-41 (2007) doi:10.1146/annurev.pharmtox.47.120505.105242
  Thimgan MS et al. Comparative sequence analysis and tissue localization of members of the SLC6 family of transporters in adult Drosophila melanogaster. J Exp Biol 209:3383-404 (2006) doi:10.1242/jeb.02328
  Torres GE et al. Functional interaction between monoamine plasma membrane transporters and the synaptic PDZ domain-containing protein PICK1. Neuron 30:121-34 (2001) doi:10.1016/S0896-6273(01)00267-7
